Organism: Xylella fastidiosa (strain 9a5c)

Sub-pathway: dimethylallyl diphosphate from (2E)-4-hydroxy-3-methylbutenyl diphosphate
Step 1 of 1: 4-hydroxy-3-methylbut-2-enyl diphosphate reductase, gene ispH (XF_2416), UniProt P65193, EC 1.17.7.4
  isopentenyl diphosphate + 2 oxidized [2Fe-2S]-[ferredoxin] + H2O = (2E)-4-hydroxy-3-methylbut-2-enyl diphosphate + 2 reduced [2Fe-2S]-[ferredoxin] + 2 H(+) [RHEA:24488]
  dimethylallyl diphosphate + 2 oxidized [2Fe-2S]-[ferredoxin] + H2O = (2E)-4-hydroxy-3-methylbut-2-enyl diphosphate + 2 reduced [2Fe-2S]-[ferredoxin] + 2 H(+) [RHEA:24825]
  Cofactors: [4Fe-4S] cluster
  Evidence for the pathway: by sequence model

Pathway: dimethylallyl diphosphate biosynthesis (isoprenoid biosynthesis) in Xylella fastidiosa (strain 9a5c).
